A human disease entry

Genes:
- (PAGEN1) PDX1 (pancreatic and duodenal homeobox 1)
- (PAGEN2) PTF1A (pancreas associated transcription factor 1a)
- (PAGEN3) ZNF808 (zinc finger protein 808)

Pathways:
- Insulin secretion (hsa04911)

This disease is Pancreatic agenesis.
KEGG disease H00861
Category: Digestive system disease

Pancreatic agenesis is a rare disorder resulted from a failure of the pancreas to develop. It can be associated with the severe form of permanent neonatal diabetes mellitus. Mutations in insulin promoter factor 1 (IPF1), an essential factor for pancreas development, decrease the protein level and lead to the disease.

Classification:
- Human diseases in ICD-11 classification > 20 Developmental anomalies > Structural developmental anomalies primarily affecting one body system > Structural developmental anomalies of the liver, biliary tract, pancreas or spleen > LB21  Structural developmental anomalies of pancreas

Cross-references:
- ICD-11: LB21
- OMIM: 260370 615935 620991

References:
- Stoffers DA et al. Pancreatic agenesis attributable to a single nucleotide deletion in the human IPF1 gene coding sequence. Nat Genet 15:106-10 (1997) PMID:8988180 [PAGEN1]
- Schwitzgebel VM et al. Agenesis of human pancreas due to decreased half-life of insulin promoter factor 1. J Clin Endocrinol Metab 88:4398-406 (2003) PMID:12970316 [PAGEN1]
- Weedon MN et al. Recessive mutations in a distal PTF1A enhancer cause isolated pancreatic agenesis. Nat Genet 46:61-64 (2014) PMID:24212882 [PAGEN2]
- De Franco E et al. Primate-specific ZNF808 is essential for pancreatic development in humans. Nat Genet 55:2075-2081 (2023) PMID:37973953 [PAGEN3]
